ZDB-PUB-190929-3 klf17 Drer
Organism: Danio rerio
Type: Gene Ontology causal activity model
Gene products: klf17

Activities:
1. activity of klf17 [mutant phenotype: PMID 31558744]
   is causally upstream of or within hatching gland development [mutant phenotype: PMID 31558744]
Other statements:
- hatching gland development
- klf17
- molecular_function